Metipranolol Drug Metabolism Action Pathway (PW145300)

Organism: Homo sapiens
Category: Drug Action

Compounds and other labels in the diagram:
Metipranolol